DRD3 gain-of-function mutation
KEGG variant 1814v1, Homo sapiens
Type: Gain of function
Gene: DRD3  D(3) dopamine receptor isoform a

## Variations
mutations; OmimVar: 126451

## Networks
Neuroactive ligand signaling (nt06544)

## Diseases
Essential tremor (H01577)

## References
Lucotte G et al. Linkage with the Ser9Gly DRD3 polymorphism in essential tremor families. Clin Genet 69:437-40 (2006) doi:10.1111/j.1399-0004.2006.00600.x
